Caption: Schematic illustration of the core elements of rice specific protein-processing pathway and UPR signaling network. Proteins labled in red indicate that the upregulated proteins by the iTRAQ assay, whose orthologous in Arabidopsis were labled in bracket. Chaperones that have diversity functions were listed out briefly.
Paper: Proteomic analysis of endoplasmic reticulum stress responses in rice seeds. Dandan Qian, et al. Sci Rep. 2015;5:14255. PMC4585792, F6
Pathway figure: Proteomic analysis of endoplasmic reticulum stress responses in rice seeds
